Organism: Mus musculus

Ligands in cell-cell communication lists:
1. C1qa (Complement C1q subcomponent subunit A): listed by ConnectomeDB2025; inferred from the human pair; PMID 32894219
2. C1qb (Complement C1q subcomponent subunit B): listed by ConnectomeDB2025; inferred from the human pair; PMID 32894219
3. C1qc (Complement C1q subcomponent subunit C): listed by ConnectomeDB2025; inferred from the human pair; PMID 32894219
4. Rgs2 (Regulator of G protein signaling 2): listed by Ding 2016

Receptor: Adcy5
Protein name: Adenylate cyclase type 5